Lipid IV(A) biosynthesis in Klebsiella variicola (strain 342) (Klebsiella pneumoniae)

Class: Glycolipid biosynthesis

Sub-pathway: lipid IV(A) from (3R)-3-hydroxytetradecanoyl-[acyl-carrier-protein] and UDP-N-acetyl-alpha-D-glucosamine
Step 1 of 6: Acyl-[acyl-carrier-protein]--UDP-N-acetylglucosamine O-acyltransferase, gene lpxA (KPK_4539), UniProt B5Y1J0, EC 2.3.1.129
  a (3R)-hydroxyacyl-[ACP] + UDP-N-acetyl-alpha-D-glucosamine = a UDP-3-O-[(3R)-3-hydroxyacyl]-N-acetyl-alpha-D-glucosamine + holo-[ACP] [RHEA:67812]
  Location: Cytoplasm
  Evidence for the pathway: by sequence model
Step 2 of 6: UDP-3-O-acyl-N-acetylglucosamine deacetylase, gene lpxC (KPK_4641), UniProt B5Y1U1, EC 3.5.1.108
  a UDP-3-O-[(3R)-3-hydroxyacyl]-N-acetyl-alpha-D-glucosamine + H2O = a UDP-3-O-[(3R)-3-hydroxyacyl]-alpha-D-glucosamine + acetate [RHEA:67816]
  Cofactors: Zn(2+)
  Function: Catalyzes the hydrolysis of UDP-3-O-myristoyl-N-acetylglucosamine to form UDP-3-O-myristoylglucosamine and acetate, the committed step in lipid A biosynthesis.
  Evidence for the pathway: by sequence model
Step 4 of 6: UDP-2,3-diacylglucosamine hydrolase, gene lpxH (KPK_4199), UniProt B5Y0K8, EC 3.6.1.54
  UDP-2-N,3-O-bis[(3R)-3-hydroxytetradecanoyl]-alpha-D-glucosamine + H2O = 2-N,3-O-bis[(3R)-3-hydroxytetradecanoyl]-alpha-D-glucosaminyl 1-phosphate + UMP + 2 H(+) [RHEA:25213]
  Cofactors: Mn(2+)
  Location: Cell inner membrane; Peripheral membrane protein; Cytoplasmic side
  Evidence for the pathway: by sequence model
Step 5 of 6: Lipid-A-disaccharide synthase, gene lpxB (KPK_4538), UniProt B5Y1I9, EC 2.4.1.182
  2-N,3-O-bis[(3R)-3-hydroxytetradecanoyl]-alpha-D-glucosaminyl 1-phosphate + UDP-2-N,3-O-bis[(3R)-3-hydroxytetradecanoyl]-alpha-D-glucosamine = lipid A disaccharide (E. coli) + UDP + H(+) [RHEA:22668]
  a lipid X + a UDP-2-N,3-O-bis[(3R)-3-hydroxyacyl]-alpha-D-glucosamine = a lipid A disaccharide + UDP + H(+) [RHEA:67828]
  Function: Condensation of UDP-2,3-diacylglucosamine and 2,3-diacylglucosamine-1-phosphate to form lipid A disaccharide, a precursor of lipid A, a phosphorylated glycolipid that anchors the lipopolysaccharide to the outer membrane of the cell.
  Evidence for the pathway: by sequence model
